Pathway figure: Carotenoid biosynthetic pathway in plants
Paper: The kiwifruit lycopene beta-cyclase plays a significant role in carotenoid accumulation in fruit. Charles Ampomah-Dwamena, et al. J Exp Bot. 2009 Sep;60(13):3765-3779. PMC2736891, F1
Candidate Homo sapiens genes, from OCR of the figure and alias matching: SLC26A4, CRH

Caption: Carotenoid biosynthetic pathway in plants. Enzymatic conversions are shown by arrows with the enzymes responsible in bold. PSY, phytoene synthase; PDS, phytoene desaturase; ZDS, zeta-carotene desaturase; CRTISO, carotene isomerase; LCY-β, lycopene beta-cyclase; LCY-ε, lycopene epsilon-cyclase; CRH-β, beta-carotene hydroxylase; CRH-ε, epsilon-carotene hydroxylase.
